Organism: Homo sapiens
Source: UniProt tissue, tissue

Members (9):
- AKR1C3, BUD31, CCDC62, COL17A1, DLK1, EPSTI1, LGALS1, MPZL1, WNT5A

Category: Stromal cells